# AQP2
Organism: Homo sapiens

Complexes listed under this subunit:
1. AQP2 x4 [PDB; PDB:8ghj, PDB:8vvx, PDB:6qf5, PDB:8oee, PDB:4nef]